Notch signaling pathway
Notch signaling and neuronal death in stroke. Thiruma V. Arumugam, et al. Prog Neurobiol. 2018 Jun-Aug;165-167:103-116. PMC6100747, F3

The evolutionarily conserved Notch signaling pathway is a fundamental system for communication with other components of the transcriptional complex. Activation of the canonical Notch signaling pathway requires a sequential enzymatic cleavage cascade. Notch is cleaved by Furin (S1 cleavage) at the trans-Golgi and glycosylation occurs, followed by its insertion into the plasma membrane. The extracellular domain of Notch, EGF repeats, interacts with several ligands such as Jagged-1, -3, and -4 and Delta 1 and 2 on neighboring cells or γ-secretase-dependent soluble ligands. Interaction between the ligands and Notch leads to cleavage of the Notch extracellular domain (S2 cleavage), which is then recycled or degraded through endocytosis by a neighboring cell. The remaining trans-membrane anchored Notch domain. ΔEN is subsequently cleaved by the γ-secretase complex (S3 cleavage). Soluble Notch ligands and same-cell ligands can antagonize Notch signaling by direct interaction. γ-secretase activity is increased by HIF-1α in hypoxic conditions. The Pin1-induced conformational change in Notch enhances the γ-secretase-induced cleavage of Notch and increases the stability of NICD (the Notch intracellular domain) via inhibition of the E3 ligase FBW7. NICD translocates to the nucleus where it interacts with transcriptional cofactors such as p300, CSL, LSD1, and MAML1 to promote target gene expression. Unlike the canonical pathway, TCR activates Notch signaling in a ligand-independent manner by its interaction with Notch. The non-canonical Notch pathway interacts with proteins such as IκB, CARMA1, and β-catenin in the cytosol.

Candidate Homo sapiens genes, from OCR of the figure and alias matching: DLL1, DLL4, DLL3, JAG1, JAG2, EGF, AEN, ADAM10, HIF1A, PIN1, HEY, MYC
